A compound

Properties
* Formula: C10H12MoN5O7PS3
* Exact mass: 538.8691
* Mol weight: 537.36

Reactions
* Molybdoenzyme molybdenum cofactor + L-Cysteine + Reduced acceptor + H+ <=> this compound + L-Alanine + H2O + Acceptor (R11583, EC 2.8.1.9)

Pathways
* Folate biosynthesis (map00790)
* Metabolic pathways (map01100)

Networks
* Molybdenum cofactor biosynthesis (nt06025)

This compound is Thio-molybdenum cofactor.
KEGG compound C21486

Cross-references
* PubChem: 333497469
